LRE1
Saccharomyces cerevisiae S288C, Gene Ontology annotations (SGD)

Regulator gene: S000000556, Lre1p

Repressed targets (2):
- MOB2 (S000001859), Mob2p: target of protein kinase inhibitor activity, direct assay, PMID 23954433
- CBK1 (S000005105), serine/threonine protein kinase CBK1: target of protein kinase inhibitor activity, direct assay, PMID 23954433
